Caption: DNA damage and maintenance. Genomic lesions produced by various DNA damaging agents trigger several specific repair machinery to conserve the genomic integrity. In case of severe damage and/or failure of repair mechanisms, cells undergo apoptosis or induce a complex series of phenotypic changes, that is, SOS response. Sometimes the potentiality of lesions in the genome is mitigated by a phenomenon known as damage tolerance, during which DNA lesions are recognized by certain repair machinery, allowing the cells to undergo normal replication and gene expression. The cellular response to DNA damage may activate cell-cycle checkpoint by means of a network of signaling pathway that gives the cell extra time to repair the genomic lesions or may induce cell suicide response/programmed cell death (PCD).
Paper: Molecular Mechanisms of Ultraviolet Radiation-Induced DNA Damage and Repair. Rajesh P. Rastogi, et al. J Nucleic Acids. 2010;2010:592980. PMC3010660, F1
Pathway figure: DNA damage and maintenance
